diethyl phthalate (part 2 of 2)
Rattus norvegicus, Comparative Toxicogenomics Database, MeSH C007379

- [diethyl phthalate co-treated with Diethylhexyl Phthalate co-treated with Dibutyl Phthalate co-treated with diisononyl phthalate co-treated with diisobutyl phthalate co-treated with butylbenzyl phthalate] results in decreased expression of NGFR mRNA (PMID 31199487)
- [diethyl phthalate co-treated with Diethylhexyl Phthalate co-treated with Dibutyl Phthalate co-treated with diisononyl phthalate co-treated with butylbenzyl phthalate] results in decreased expression of NPC1 mRNA (PMID 31240115)
- diethyl phthalate inhibits the reaction [NR5A1 binds to STAR promoter] (PMID 17884934)
- [diethyl phthalate co-treated with Diethylhexyl Phthalate co-treated with Dibutyl Phthalate co-treated with diisononyl phthalate co-treated with diisobutyl phthalate co-treated with butylbenzyl phthalate] results in decreased expression of NRXN2 mRNA (PMID 31199487)
- [diethyl phthalate co-treated with Diethylhexyl Phthalate co-treated with Dibutyl Phthalate co-treated with diisononyl phthalate co-treated with diisobutyl phthalate co-treated with butylbenzyl phthalate] results in decreased expression of NSG1 mRNA (PMID 31199487)
- [diethyl phthalate co-treated with Diethylhexyl Phthalate co-treated with Dibutyl Phthalate co-treated with diisononyl phthalate co-treated with diisobutyl phthalate co-treated with butylbenzyl phthalate] results in decreased expression of NSG2 mRNA (PMID 31199487)
- [diethyl phthalate co-treated with Diethylhexyl Phthalate co-treated with Dibutyl Phthalate co-treated with diisononyl phthalate co-treated with diisobutyl phthalate co-treated with butylbenzyl phthalate] results in decreased expression of OLFM1 mRNA (PMID 31199487)
- [diethyl phthalate co-treated with Diethylhexyl Phthalate co-treated with Dibutyl Phthalate co-treated with diisononyl phthalate co-treated with diisobutyl phthalate co-treated with butylbenzyl phthalate] results in decreased expression of PCP4 mRNA (PMID 31199487)
- [bisphenol S co-treated with diethyl phthalate] results in increased activity of PDE5A protein (PMID 35900689)
- morin inhibits the reaction [[bisphenol S co-treated with diethyl phthalate] results in increased activity of PDE5A protein] (PMID 35900689)
- [diethyl phthalate co-treated with Diethylhexyl Phthalate co-treated with Dibutyl Phthalate co-treated with diisononyl phthalate co-treated with diisobutyl phthalate co-treated with butylbenzyl phthalate] results in decreased expression of PLPPR3 mRNA (PMID 31199487)
- [diethyl phthalate co-treated with Diethylhexyl Phthalate co-treated with Dibutyl Phthalate co-treated with diisononyl phthalate co-treated with diisobutyl phthalate co-treated with butylbenzyl phthalate] results in decreased expression of PLS1 mRNA (PMID 31199487)
- [Dietary Fats co-treated with diethyl phthalate co-treated with Diethylhexyl Phthalate co-treated with Dibutyl Phthalate co-treated with diisononyl phthalate co-treated with diisobutyl phthalate co-treated with butylbenzyl phthalate] results in decreased expression of PPARG mRNA (PMID 30599393)
- [diethyl phthalate co-treated with Diethylhexyl Phthalate co-treated with Dibutyl Phthalate co-treated with diisononyl phthalate co-treated with diisobutyl phthalate co-treated with butylbenzyl phthalate] results in decreased expression of PPP2R2B mRNA (PMID 31199487)
- [diethyl phthalate co-treated with Diethylhexyl Phthalate co-treated with Dibutyl Phthalate co-treated with diisononyl phthalate co-treated with diisobutyl phthalate co-treated with butylbenzyl phthalate] results in decreased expression of PRIMA1 mRNA (PMID 31199487)
- [diethyl phthalate co-treated with Diethylhexyl Phthalate co-treated with Dibutyl Phthalate co-treated with diisononyl phthalate co-treated with diisobutyl phthalate co-treated with butylbenzyl phthalate] results in decreased expression of PRPH mRNA (PMID 31199487)
- [diethyl phthalate co-treated with Diethylhexyl Phthalate co-treated with Dibutyl Phthalate co-treated with diisononyl phthalate co-treated with diisobutyl phthalate co-treated with butylbenzyl phthalate] results in decreased expression of PTGES mRNA (PMID 31199487)
- [diethyl phthalate co-treated with Diethylhexyl Phthalate co-treated with Dibutyl Phthalate co-treated with diisononyl phthalate co-treated with diisobutyl phthalate co-treated with butylbenzyl phthalate] results in decreased expression of PTGR1 mRNA (PMID 31199487)
- [diethyl phthalate co-treated with Diethylhexyl Phthalate co-treated with Dibutyl Phthalate co-treated with diisononyl phthalate co-treated with diisobutyl phthalate co-treated with butylbenzyl phthalate] results in decreased expression of PTPRN mRNA (PMID 31199487)
- [diethyl phthalate co-treated with Diethylhexyl Phthalate co-treated with Dibutyl Phthalate co-treated with diisononyl phthalate co-treated with diisobutyl phthalate co-treated with butylbenzyl phthalate] results in decreased expression of QSOX1 mRNA (PMID 31199487)
- [diethyl phthalate co-treated with Diethylhexyl Phthalate co-treated with Dibutyl Phthalate co-treated with diisononyl phthalate co-treated with diisobutyl phthalate co-treated with butylbenzyl phthalate] results in decreased expression of RAB3B mRNA (PMID 31199487, 37690569)
- [diethyl phthalate co-treated with Diethylhexyl Phthalate co-treated with Dibutyl Phthalate co-treated with diisononyl phthalate co-treated with diisobutyl phthalate co-treated with butylbenzyl phthalate] results in decreased expression of RAB3B protein (PMID 37690569)
- [diethyl phthalate co-treated with Diethylhexyl Phthalate co-treated with Dibutyl Phthalate co-treated with diisononyl phthalate co-treated with diisobutyl phthalate co-treated with butylbenzyl phthalate] results in decreased expression of RAB6B mRNA (PMID 31199487, 37690569)
- [diethyl phthalate co-treated with Diethylhexyl Phthalate co-treated with Dibutyl Phthalate co-treated with diisononyl phthalate co-treated with diisobutyl phthalate co-treated with butylbenzyl phthalate] results in decreased expression of RAB6B protein (PMID 37690569)
- [diethyl phthalate co-treated with Diethylhexyl Phthalate co-treated with Dibutyl Phthalate co-treated with diisononyl phthalate co-treated with diisobutyl phthalate co-treated with butylbenzyl phthalate] results in decreased expression of RASSF4 mRNA (PMID 31199487)
- [bisphenol S co-treated with diethyl phthalate] results in increased expression of RELA protein (PMID 35900689)
- morin inhibits the reaction [[bisphenol S co-treated with diethyl phthalate] results in increased expression of RELA protein] (PMID 35900689)
- [diethyl phthalate co-treated with Diethylhexyl Phthalate co-treated with Dibutyl Phthalate co-treated with diisononyl phthalate co-treated with diisobutyl phthalate co-treated with butylbenzyl phthalate] results in decreased expression of RESP18 mRNA (PMID 31199487)
- [diethyl phthalate co-treated with Diethylhexyl Phthalate co-treated with Dibutyl Phthalate co-treated with diisononyl phthalate co-treated with diisobutyl phthalate co-treated with butylbenzyl phthalate] results in increased expression of RNF183 mRNA (PMID 31199487)
- [diethyl phthalate co-treated with Diethylhexyl Phthalate co-treated with Dibutyl Phthalate co-treated with diisononyl phthalate co-treated with diisobutyl phthalate co-treated with butylbenzyl phthalate] results in decreased expression of RTN1 mRNA (PMID 31199487)
- [diethyl phthalate co-treated with Diethylhexyl Phthalate co-treated with Dibutyl Phthalate co-treated with diisononyl phthalate co-treated with diisobutyl phthalate co-treated with butylbenzyl phthalate] results in decreased expression of RTN4R mRNA (PMID 31199487)
- [diethyl phthalate co-treated with diisobutyl phthalate] results in decreased expression of SCARB1 mRNA (PMID 33983380)
- [diethyl phthalate co-treated with Diethylhexyl Phthalate co-treated with Dibutyl Phthalate co-treated with diisononyl phthalate co-treated with butylbenzyl phthalate] results in increased expression of SCD mRNA (PMID 31240115)
- [diethyl phthalate co-treated with Diethylhexyl Phthalate co-treated with Dibutyl Phthalate co-treated with diisononyl phthalate co-treated with diisobutyl phthalate co-treated with butylbenzyl phthalate] results in decreased expression of SCG3 mRNA (PMID 31199487)
- [diethyl phthalate co-treated with Diethylhexyl Phthalate co-treated with Dibutyl Phthalate co-treated with diisononyl phthalate co-treated with diisobutyl phthalate co-treated with butylbenzyl phthalate] results in decreased expression of SCN3B mRNA (PMID 31199487)
- [diethyl phthalate co-treated with Diethylhexyl Phthalate co-treated with Dibutyl Phthalate co-treated with diisononyl phthalate co-treated with diisobutyl phthalate co-treated with butylbenzyl phthalate] results in decreased expression of SCRN1 mRNA (PMID 31199487)
- [diethyl phthalate co-treated with Diethylhexyl Phthalate co-treated with Dibutyl Phthalate co-treated with diisononyl phthalate co-treated with diisobutyl phthalate co-treated with butylbenzyl phthalate] results in decreased expression of SH3GL3 mRNA (PMID 31199487)
- [diethyl phthalate co-treated with Diethylhexyl Phthalate co-treated with Dibutyl Phthalate co-treated with diisononyl phthalate co-treated with diisobutyl phthalate co-treated with butylbenzyl phthalate] results in decreased expression of SH3TC2 mRNA (PMID 31199487)
- [diethyl phthalate co-treated with Diethylhexyl Phthalate co-treated with Dibutyl Phthalate co-treated with diisononyl phthalate co-treated with diisobutyl phthalate co-treated with butylbenzyl phthalate] results in decreased expression of SHC2 mRNA (PMID 31199487)
- [diethyl phthalate co-treated with Diethylhexyl Phthalate co-treated with Dibutyl Phthalate co-treated with diisononyl phthalate co-treated with diisobutyl phthalate co-treated with butylbenzyl phthalate] results in decreased expression of SLC13A2 mRNA (PMID 31199487)
- [Dietary Fats co-treated with diethyl phthalate co-treated with Diethylhexyl Phthalate co-treated with Dibutyl Phthalate co-treated with diisononyl phthalate co-treated with diisobutyl phthalate co-treated with butylbenzyl phthalate] results in increased expression of SLC27A4 mRNA (PMID 30599393)
- [diethyl phthalate co-treated with Diethylhexyl Phthalate co-treated with Dibutyl Phthalate co-treated with diisononyl phthalate co-treated with diisobutyl phthalate co-treated with butylbenzyl phthalate] results in decreased expression of SLC29A4 mRNA (PMID 31199487)
- [diethyl phthalate co-treated with Diethylhexyl Phthalate co-treated with Dibutyl Phthalate co-treated with diisononyl phthalate co-treated with diisobutyl phthalate co-treated with butylbenzyl phthalate] results in decreased expression of SLC5A7 mRNA (PMID 31199487)
- [diethyl phthalate co-treated with Diethylhexyl Phthalate co-treated with Dibutyl Phthalate co-treated with diisononyl phthalate co-treated with diisobutyl phthalate co-treated with butylbenzyl phthalate] results in decreased expression of SMIM24 mRNA (PMID 31199487)
- [diethyl phthalate co-treated with Diethylhexyl Phthalate co-treated with Dibutyl Phthalate co-treated with diisononyl phthalate co-treated with diisobutyl phthalate co-treated with butylbenzyl phthalate] results in decreased expression of SNHG11 mRNA (PMID 31199487)
- [bisphenol S co-treated with diethyl phthalate] results in decreased activity of SOD1 protein (PMID 35900689)
- morin inhibits the reaction [[bisphenol S co-treated with diethyl phthalate] results in decreased activity of SOD1 protein] (PMID 35900689)
- [diethyl phthalate co-treated with Diethylhexyl Phthalate co-treated with Dibutyl Phthalate co-treated with diisononyl phthalate co-treated with butylbenzyl phthalate] results in decreased expression of and affects the methylation of SREBF1 mRNA (PMID 31240115)
- [diethyl phthalate co-treated with Diethylhexyl Phthalate co-treated with Dibutyl Phthalate co-treated with diisononyl phthalate co-treated with butylbenzyl phthalate] results in increased expression of and results in increased methylation of SREBF2 mRNA (PMID 31240115)
- [diethyl phthalate co-treated with Diethylhexyl Phthalate co-treated with Dibutyl Phthalate co-treated with diisononyl phthalate co-treated with diisobutyl phthalate co-treated with butylbenzyl phthalate] results in increased expression of STAR mRNA (PMID 35762964)
- [diethyl phthalate co-treated with diisobutyl phthalate] results in decreased expression of STAR mRNA (PMID 33983380)
- [diethyl phthalate co-treated with Diethylhexyl Phthalate co-treated with Dibutyl Phthalate co-treated with diisononyl phthalate co-treated with diisobutyl phthalate co-treated with butylbenzyl phthalate] results in decreased expression of STK32C mRNA (PMID 31199487)
- [diethyl phthalate co-treated with Diethylhexyl Phthalate co-treated with Dibutyl Phthalate co-treated with diisononyl phthalate co-treated with diisobutyl phthalate co-treated with butylbenzyl phthalate] results in decreased expression of STMN4 mRNA (PMID 31199487)
- [diethyl phthalate co-treated with Diethylhexyl Phthalate co-treated with Dibutyl Phthalate co-treated with diisononyl phthalate co-treated with diisobutyl phthalate co-treated with butylbenzyl phthalate] results in decreased expression of SYT11 mRNA (PMID 31199487)
- [diethyl phthalate co-treated with Diethylhexyl Phthalate co-treated with Dibutyl Phthalate co-treated with diisononyl phthalate co-treated with diisobutyl phthalate co-treated with butylbenzyl phthalate] results in decreased expression of SYT5 mRNA (PMID 31199487)
- [diethyl phthalate co-treated with Diethylhexyl Phthalate co-treated with Dibutyl Phthalate co-treated with diisononyl phthalate co-treated with diisobutyl phthalate co-treated with butylbenzyl phthalate] results in decreased expression of TBX2 mRNA (PMID 31199487)
- [diethyl phthalate co-treated with Diethylhexyl Phthalate co-treated with Dibutyl Phthalate co-treated with diisononyl phthalate co-treated with diisobutyl phthalate co-treated with butylbenzyl phthalate] results in decreased expression of TCF23 mRNA (PMID 31199487)
- [diethyl phthalate co-treated with Diethylhexyl Phthalate co-treated with Dibutyl Phthalate co-treated with diisononyl phthalate co-treated with diisobutyl phthalate co-treated with butylbenzyl phthalate] results in decreased expression of TCTE1 mRNA (PMID 31199487)
- [diethyl phthalate co-treated with Diethylhexyl Phthalate co-treated with Dibutyl Phthalate co-treated with diisononyl phthalate co-treated with diisobutyl phthalate co-treated with butylbenzyl phthalate] results in decreased expression of TMEFF2 mRNA (PMID 31199487)
- [diethyl phthalate co-treated with Diethylhexyl Phthalate co-treated with Dibutyl Phthalate co-treated with diisononyl phthalate co-treated with diisobutyl phthalate co-treated with butylbenzyl phthalate] results in decreased expression of TMEM130 mRNA (PMID 31199487)
- [diethyl phthalate co-treated with Diethylhexyl Phthalate co-treated with Dibutyl Phthalate co-treated with diisononyl phthalate co-treated with diisobutyl phthalate co-treated with butylbenzyl phthalate] results in decreased expression of TMEM35A mRNA (PMID 31199487)
- [diethyl phthalate co-treated with Diethylhexyl Phthalate co-treated with Dibutyl Phthalate co-treated with diisononyl phthalate co-treated with diisobutyl phthalate co-treated with butylbenzyl phthalate] results in decreased expression of TMEM63C mRNA (PMID 31199487)
- [bisphenol S co-treated with diethyl phthalate] results in increased expression of TNF mRNA (PMID 35900689)
- morin inhibits the reaction [[bisphenol S co-treated with diethyl phthalate] results in increased expression of TNF mRNA] (PMID 35900689)
- [diethyl phthalate co-treated with Diethylhexyl Phthalate co-treated with Dibutyl Phthalate co-treated with diisononyl phthalate co-treated with diisobutyl phthalate co-treated with butylbenzyl phthalate] results in decreased expression of TRPC6 mRNA (PMID 31199487)
- [diethyl phthalate co-treated with Diethylhexyl Phthalate co-treated with Dibutyl Phthalate co-treated with diisononyl phthalate co-treated with diisobutyl phthalate co-treated with butylbenzyl phthalate] results in decreased expression of TTYH1 mRNA (PMID 31199487)
- [diethyl phthalate co-treated with Diethylhexyl Phthalate co-treated with Dibutyl Phthalate co-treated with diisononyl phthalate co-treated with diisobutyl phthalate co-treated with butylbenzyl phthalate] affects the expression of TUBB2B protein (PMID 37690569)
- [diethyl phthalate co-treated with Diethylhexyl Phthalate co-treated with Dibutyl Phthalate co-treated with diisononyl phthalate co-treated with diisobutyl phthalate co-treated with butylbenzyl phthalate] results in decreased expression of TUBB2B mRNA (PMID 31199487, 37690569)
- [diethyl phthalate co-treated with Diethylhexyl Phthalate co-treated with Dibutyl Phthalate co-treated with diisononyl phthalate co-treated with diisobutyl phthalate co-treated with butylbenzyl phthalate] affects the expression of TUBB3 protein (PMID 37690569)
- [diethyl phthalate co-treated with Diethylhexyl Phthalate co-treated with Dibutyl Phthalate co-treated with diisononyl phthalate co-treated with diisobutyl phthalate co-treated with butylbenzyl phthalate] results in decreased expression of TUBB3 mRNA (PMID 31199487)
- [diethyl phthalate co-treated with Diethylhexyl Phthalate co-treated with Dibutyl Phthalate co-treated with diisononyl phthalate co-treated with diisobutyl phthalate co-treated with butylbenzyl phthalate] affects the expression of TUBB4A protein (PMID 37690569)
- [diethyl phthalate co-treated with Diethylhexyl Phthalate co-treated with Dibutyl Phthalate co-treated with diisononyl phthalate co-treated with diisobutyl phthalate co-treated with butylbenzyl phthalate] results in decreased expression of TUBB4A mRNA (PMID 31199487, 37690569)
- [diethyl phthalate co-treated with Diethylhexyl Phthalate co-treated with Dibutyl Phthalate co-treated with diisononyl phthalate co-treated with diisobutyl phthalate co-treated with butylbenzyl phthalate] results in decreased expression of UBASH3B mRNA (PMID 31199487)
- [diethyl phthalate co-treated with Diethylhexyl Phthalate co-treated with Dibutyl Phthalate co-treated with diisononyl phthalate co-treated with diisobutyl phthalate co-treated with butylbenzyl phthalate] results in decreased expression of UBXN11 mRNA (PMID 31199487, 37690569)
- [bisphenol S co-treated with diethyl phthalate] results in increased expression of VEGFA mRNA (PMID 35900689)
- morin inhibits the reaction [[bisphenol S co-treated with diethyl phthalate] results in increased expression of VEGFA mRNA] (PMID 35900689)
- [diethyl phthalate co-treated with Diethylhexyl Phthalate co-treated with Dibutyl Phthalate co-treated with diisononyl phthalate co-treated with diisobutyl phthalate co-treated with butylbenzyl phthalate] results in decreased expression of WNT6 mRNA (PMID 31199487)
- [diethyl phthalate co-treated with Diethylhexyl Phthalate co-treated with Dibutyl Phthalate co-treated with diisononyl phthalate co-treated with diisobutyl phthalate co-treated with butylbenzyl phthalate] results in decreased expression of WNT9B mRNA (PMID 31199487)
- [diethyl phthalate co-treated with Diethylhexyl Phthalate co-treated with Dibutyl Phthalate co-treated with diisononyl phthalate co-treated with diisobutyl phthalate co-treated with butylbenzyl phthalate] results in decreased expression of WT1 mRNA (PMID 31199487)
- [diethyl phthalate co-treated with Diethylhexyl Phthalate co-treated with Dibutyl Phthalate co-treated with diisononyl phthalate co-treated with diisobutyl phthalate co-treated with butylbenzyl phthalate] results in decreased expression of ZCCHC12 mRNA (PMID 31199487)
- [diethyl phthalate co-treated with Diethylhexyl Phthalate co-treated with Dibutyl Phthalate co-treated with diisononyl phthalate co-treated with diisobutyl phthalate co-treated with butylbenzyl phthalate] results in increased expression of ZFAT mRNA (PMID 31199487)
- [diethyl phthalate co-treated with Diethylhexyl Phthalate co-treated with Dibutyl Phthalate co-treated with diisononyl phthalate co-treated with diisobutyl phthalate co-treated with butylbenzyl phthalate] results in decreased expression of ZP2 mRNA (PMID 31199487)

Effects on cell and tissue processes:
- [bisphenol S co-treated with diethyl phthalate] results in increased arginase activity, in Heart (PMID 35900689)
- morin inhibits the reaction [[bisphenol S co-treated with diethyl phthalate] results in increased arginase activity], in Heart (PMID 35900689)
- [Diethylhexyl Phthalate co-treated with diethyl phthalate co-treated with diisobutyl phthalate co-treated with butylbenzyl phthalate co-treated with diisononyl phthalate co-treated with Dibutyl Phthalate] results in increased cell population proliferation, in Mammary Glands, Animal, Epithelial Cells (PMID 34428494)
- diethyl phthalate results in decreased Leydig cell differentiation, in Testis (PMID 29325824)
- diethyl phthalate results in increased negative regulation of cell size, in Testis, Leydig Cells (PMID 29325824)
- [bisphenol S co-treated with diethyl phthalate] results in increased negative regulation of glutathione biosynthetic process, in Heart (PMID 35900689)
- morin inhibits the reaction [[bisphenol S co-treated with diethyl phthalate] results in increased negative regulation of glutathione biosynthetic process], in Heart (PMID 35900689)
- [bisphenol S co-treated with diethyl phthalate] results in increased negative regulation of nitric oxide biosynthetic process, in Heart (PMID 35900689)
- diethyl phthalate results in increased negative regulation of organ growth, in Testis (PMID 29325824)
- diethyl phthalate results in increased negative regulation of testosterone biosynthetic process, in Testis (PMID 29325824)
- [diethyl phthalate co-treated with Diethylhexyl Phthalate co-treated with Dibutyl Phthalate co-treated with diisononyl phthalate co-treated with diisobutyl phthalate co-treated with butylbenzyl phthalate] results in decreased ovarian follicle development, in Ovarian Follicle (PMID 35762964)
- [bisphenol S co-treated with diethyl phthalate] results in increased positive regulation of apoptotic DNA fragmentation, in Heart (PMID 35900689)
- morin inhibits the reaction [[bisphenol S co-treated with diethyl phthalate] results in increased positive regulation of apoptotic DNA fragmentation], in Heart (PMID 35900689)
- [bisphenol S co-treated with diethyl phthalate] results in increased positive regulation of hydrogen peroxide biosynthetic process, in Heart (PMID 35900689)
- morin inhibits the reaction [[bisphenol S co-treated with diethyl phthalate] results in increased positive regulation of hydrogen peroxide biosynthetic process], in Heart (PMID 35900689)
- [diethyl phthalate co-treated with Diethylhexyl Phthalate co-treated with Dibutyl Phthalate co-treated with diisononyl phthalate co-treated with diisobutyl phthalate co-treated with butylbenzyl phthalate] results in increased positive regulation of inflammatory response, in Prostate (PMID 31199487)
- [bisphenol S co-treated with diethyl phthalate] results in increased positive regulation of lipid catabolic process, in Heart (PMID 35900689)
- morin inhibits the reaction [[bisphenol S co-treated with diethyl phthalate] results in increased positive regulation of lipid catabolic process], in Heart (PMID 35900689)
- [bisphenol S co-treated with diethyl phthalate] results in increased positive regulation of protein oxidation, in Heart (PMID 35900689)
- morin inhibits the reaction [[bisphenol S co-treated with diethyl phthalate] results in increased positive regulation of protein oxidation], in Heart (PMID 35900689)
- [diethyl phthalate co-treated with Diethylhexyl Phthalate co-treated with Dibutyl Phthalate co-treated with diisononyl phthalate co-treated with diisobutyl phthalate co-treated with butylbenzyl phthalate] results in decreased prostate gland morphogenesis, in Prostate (PMID 31199487)
- [Methylnitrosourea results in increased response to chemical] results in increased susceptibility to [Diethylhexyl Phthalate co-treated with diethyl phthalate co-treated with Dibutyl Phthalate co-treated with diisobutyl phthalate co-treated with butylbenzyl phthalate co-treated with diisononyl phthalate], in Mammary Glands, Animal (PMID 34428494)
- [diethyl phthalate co-treated with Diethylhexyl Phthalate co-treated with Dibutyl Phthalate co-treated with diisononyl phthalate co-treated with diisobutyl phthalate co-treated with butylbenzyl phthalate] results in decreased steroid biosynthetic process, in Blood (PMID 35762964)
- [diethyl phthalate co-treated with diisobutyl phthalate] affects testosterone biosynthetic process, in Fetus, Testis (PMID 33983380)
- [[diethyl phthalate co-treated with diisobutyl phthalate] affects testosterone biosynthetic process] which results in decreased abundance of Testosterone, in Fetus, Testis (PMID 33983380)
- [diethyl phthalate co-treated with Diethylhexyl Phthalate co-treated with Dibutyl Phthalate co-treated with diisononyl phthalate co-treated with diisobutyl phthalate co-treated with butylbenzyl phthalate] results in decreased testosterone secretion, in Plasma (PMID 31199487)
